Proposed mechanism for how PM2.5 treatment influences the pulmonary cells and activates the ER stress pathway in the ACE chip
Development of alveolar-capillary-exchange (ACE) chip and its application for assessment of PM2.5-induced toxicity. Mingyang Guan, et al. Ecotoxicol Environ Saf. ;223:112601-112601. PMC8421056, F4

Our current working model is that PM2.5 uptake at the ACE barrier (schematic on the left) results in the buildup of ROS in the lung alveolar cells (schematic on the right). Downstream of ROS, the ERS-related proteins, including the heat shock protein family member binding BiP, PERK, eIF2α, and p-eIF2α are activated. This series of critical intracellular signaling events leads to a CHOP protein-dependent activation of Caspase3 and subsequent apoptosis. The close interface between alveolar epithelial cells and the endothelial cells of the alveolar capillaries leads to potential vulnerability for both populations in response to environmental toxins such as PM2.5. The ACE chip may be a valuable tool for testing toxicity response and pathway activation at the level of heterotypic cell-cell interactions in a variety of tissue-based model systems.

Possible Mus musculus genes, matched automatically to the figure's text: Ace, Ifna, Ifna1, Elf2
